# gcaD-prs-ctc

Organism: Bacillus subtilis 168
Source: DBTBS 4.1

Genes
Genes Synonyms Direction Genome position Function COG ID
gcaD tms26 + 56352..57722 COG1207M
prs
+ 57745..58698 COG0462FE
ctc
+ 58783..59397 COG1825J

Operon evidence: Northern blotting (3.0 kb transcript)
Reference: Horsburgh MJ, et al. (2001), Hilden I, et al. (1995), Moran CP Jr, et al. (1981), Truitt CL, et al. (1988)
Comments: The internal promoter in front of ctc leads to a 0.6 kb monocistronic ctc transcript. Northern blotting results in BSORF show both a gcaD-prs-ctc transcript and longer transcripts.

Promoters

Binding factor Regulation Location Absolute position Binding seq.(cis-element) Experimental evidence
SigA Promoter -48:+17 56276..56340 CATGAAGTCTCCTTGAAATCAGAAGATATTTAGGATATATTTTTCTATGGATAAAAGGGATATTG Moran CP Jr, et al. (1982): RO, dinucleotide priming
Henkin TM, et al. (1988): Genetics and biotechnology of Bacilli, vol.2 p.63-67: SDM RG RO
Whipple FW, et al. (1992): RO
SigB Promoter -40:+2 58708..58749 CGAGGTTTAAATCCTTATCGTTATGGGTATTGTTTGTAATAG Ollington JF, et al. (1981): NB DP RO, in-vitro transcription
Moran CP Jr, et al. (1981): FT S1 RO, dinucleotide priming
Tatti KM & Moran CP Jr (1984): RO SDM
Igo MM & Losick R (1986): RG NB DP
Boylan SA, et al. (1993): RG
Voelker U, et al. (1994): 2D PAGE, HB
Petersohn A, et al. (1999): HB

Terminator

Terminator sequence Absolute position Position from stop codon Free energy [kcal/mol] Downstream of
CTTAAGGCGTAACCCTCCCGCGGTTACGTCTTTTGTGCTAGAATG
     >>>>>>>>>       <<<<<<<<<
59406..59430
9..33
-13.4
ctc
